Equation: 3,6-anhydro-L-galactonate = 2-dehydro-3-deoxy-L-galactonate
Left side:
- 3,6-anhydro-L-galactonate: CHEBI:83435; formula C6H9O6, charge -1; SMILES O=C([O-])[C@@H](O)[C@@H]1OC[C@H](O)[C@H]1O
Right side:
- 2-dehydro-3-deoxy-L-galactonate [2-keto-3-deoxy-L-galactonate]: CHEBI:75545; formula C6H9O6, charge -1; SMILES O=C([O-])C(=O)C[C@H](O)[C@@H](O)CO
Reaction SMILES (left to right): [H][C@@]1([C@H](O)C(=O)[O-])OC[C@H](O)[C@H]1O>>O=C([O-])C(=O)C[C@H](O)[C@@H](O)CO
Status: approved, chemically balanced.

Enzymes curated in Swiss-Prot (2 proteins, 2 organisms):
- Streptomyces coelicolor (strain ATCC BAA-471 / A3(2) / M145): SCO3480 (Q9RKF7; physiological direction left-to-right; experimental; PMID:33820885)
- Vibrio sp. (strain EJY3): Vejaci (H2IFX0; experimental; PMID:25156229)

Literature: PMID:25156229

Enzyme classification: EC 5.5.1.25, 3,6-anhydro-L-galactonate cycloisomerase
Cross-references: MetaCyc RXN-15893; KEGG R10900
Comment: Published in: "Metabolic pathway of 3,6-anhydro-L-galactose in agar-degrading microorganisms." Lee SB, Cho SJ, Kim JA, Lee SY, Kim SM, Lim HS. Biotechnology and Bioprocess Engineering 19(5);866-878 (2014).
Rhea entry RHEA:21512.
